MNXR130861: glucuronosyltransferase

Reaction: UDP + Ethinylestradiol 3-glucuronide = UDP-alpha-D-glucuronate + 17alpha-ethynylestradiol
Not balanced or not checked.
Compounds:
- UDP (MNXM1102128; chebi:58223), C9H11N2O12P2, charge -3, SMILES O=C1C=CN([C@@H]2O[C@H](COP(=O)([O-])OP(=O)([O-])[O-])[C@@H](O)[C@H]2O)C(=O)N1
- Ethinylestradiol 3-glucuronide (MNXM167713; sabiorkM:27108)
- UDP-alpha-D-glucuronate (MNXM1104890; chebi:58052), C15H19N2O18P2, charge -3, SMILES O=C1C=CN([C@@H]2O[C@H](COP(=O)([O-])OP(=O)([O-])O[C@H]3O[C@H](C(=O)[O-])[C@@H](O)[C@H](O)[C@H]3O)[C@@H](O)[C@H]2O)C(=O)N1
- 17alpha-ethynylestradiol (MNXM734400; chebi:4903), C20H24O2, charge 0, SMILES C#C[C@]1(O)CC[C@H]2[C@@H]3CCC4=C(C=CC(O)=C4)[C@H]3CC[C@@]21C
EC numbers: 2.4.1.17 (glucuronosyltransferase)

The same reaction in each source database:
- SABIO-RK 11860: UDPglucuronate + Ethynyl estradiol = UDP + Ethinylestradiol 3-glucuronide
